# Mlh1p/Pms1p complex
Organism: Saccharomyces cerevisiae S288C
Source: CYC2008 curated catalogue

Subunits:
MLH1
PMS1

Method: Two-hybrid,Affinity Capture-Western
References: PMID 10570173